Curated chemical-gene interactions, Comparative Toxicogenomics Database (part 1 of 21)
Organism: Homo sapiens

The compound results in increased expression of mRNA:
- ABCA9, ABI2, ADM, ANGPTL4, AP3B2, APOL1, APOL2, ARHGEF4, CALCOCO2, CCL7, CD48, CD8B, CEBPD, CELSR1, CNOT6L, CR1, CXCL14, CXCL2, CXCL3, CXCL6, DACH2, DPP4, DSPP, EML2, EREG, ERICH1, FLCN, FOXP2, FXYD2, GABRG2, GAL, GDAP2, GDF15, HEPH, HIF1A, HLA-DRB4, ID2, IL12A, IL7, ITGA3, ITGB5, KCNIP3, KCNJ3, KLF4, LCE2B, LMAN2, MBP, MCHR1, ME3, MIA, MYCNOS, MYOM1, MYT1L, NAMPT, NFIB, NRG2, NRP1, OLFM1, PAPPA, PCDH7, PCDHA6, PDK1, PGF, PLCE1, POU1F1, PRKD1, PTGS2, PTX3, RGS2, RGS6, RNF145, S100A6, SCN3B, SFTPB, SFXN5, SIRT2, SIX3, SLC11A2, SLC16A3, SLC2A13, SLC38A10, SMIM14, SOD2, SULT1C2, TBX18, TCIM, TFAP2B, TNFRSF25, TNRC6A, TPCN1, TRPM1, TRPM4, TSGA10, TSHZ2, VEGFA, ZFP41, ZNF224 (PMID 17175027)
- APP, BACE1 (PMID 18583042)
- HMOX1 (PMID 18948096)
- LRRK2 (PMID 38857675)

The compound results in decreased expression of mRNA:
- ABCA5, AKAP7, ARHGDIA, ATF6, ATM, ATP8A1, BUB1, CCNB2, CDKN2C, CDKN3, CEP128, CKS2, CNOT2, COL12A1, CPM, CTNNA1, CTNNB1, DAZ2, DNAH14, DNPH1, DR1, ELF1, ERCC6L, EXOC6, EYA4, FANCF, FHL1, GCFC2, GSR, GTF2H1, HIF1AN, HOXB9, IPO11, KLF9, LEFTY2, MCM4, MCM5, MSH6, MTM1, NFIX, NFYB, NOTCH4, NPPA, NUCKS1, PHTF1, PLN, PRIM1, PRIM2, PTK2B, PVR, RAB21, RAB23, RFC5, RGS5, SDCBP2, SLC22A15, SLC4A10, SORT1, SPA17, STOX1, TACR1, TAGLN2, TGFBR1, TRPV3, TYRP1, USP15, USP45, VPS13A, WT1 (PMID 17175027)
- RPL37, UBA52 (PMID 27329587)
- ACO2 (PMID 16625280)
- PRKN (PMID 28826884)

The compound results in decreased expression of protein:
- AKT1, FOS, JUN, MMP14, MMP2 (PMID 17043766)
- ACO2 (PMID 16625280)
- PRL (PMID 19595304)

The compound results in increased phosphorylation of protein:
- MAPK1, MAPK3, MAPK8, MAPK9 (PMID 17045426)
- ATP7B (PMID 19405516)
- MTOR (PMID 17043766)

The compound results in increased expression of protein:
- DDIT3, EIF2A, HSPA5 (PMID 21477646)
- PTGS2, SOD2 (PMID 17175027)
- NDRG1 (PMID 16386771)

The compound results in increased activity of protein:
- ABCB1 (PMID 2900677)
- ACO1 (PMID 16386771)
- CASP3 (PMID 22841634)
- NUDT9 (PMID 16860484)
- SOD2 (PMID 19093460)

The compound binds to protein:
- IDH3A, IDH3G (PMID 16737955)
- ARG1 (PMID 18802628)
- TAB1 (PMID 16879102)
- TF (PMID 8782865)

The compound results in decreased phosphorylation of protein:
- MAPK1, MAPK14, MAPK3, MTOR (PMID 17043766)

The compound results in increased secretion of protein:
- CXCL8, IL6 (PMID 19263519)

The compound results in decreased activity of protein:
- ACO2 (PMID 16625280)

The compound affects the expression of protein:
- DRD2 (PMID 33881537)

The compound results in increased glycosylation of protein:
- EPO (PMID 16937399)

The compound results in decreased methylation of exon:
- NOS2 (PMID 25634431)

The compound results in increased stability of protein:
- SERPINE1 (PMID 21280127)

The compound affects the localization of protein:
- SLC6A3 (PMID 23313730)

Interactions in context:
- [[sodium arsenite results in increased abundance of Arsenic] co-treated with [manganese chloride results in increased abundance of the compound]] results in decreased expression of AAAS mRNA (PMID 39836092)
- [[sodium arsenite results in increased abundance of Arsenic] co-treated with [manganese chloride results in increased abundance of the compound]] results in increased expression of AACS mRNA (PMID 39836092)
- [manganese chloride results in increased abundance of the compound] which results in decreased expression of AAK1 mRNA (PMID 39836092)
- [[sodium arsenite results in increased abundance of Arsenic] co-treated with [manganese chloride results in increased abundance of the compound]] results in increased expression of AASDHPPT mRNA (PMID 39836092)
- [manganese chloride results in increased abundance of the compound] which results in increased expression of AATF mRNA (PMID 39836092)
- [[sodium arsenite results in increased abundance of Arsenic] co-treated with [manganese chloride results in increased abundance of the compound]] results in increased expression of AATF mRNA (PMID 39836092)
- [[sodium arsenite results in increased abundance of Arsenic] co-treated with [manganese chloride results in increased abundance of the compound]] results in decreased expression of ABCA2 mRNA (PMID 39836092)
- [[sodium arsenite results in increased abundance of Arsenic] co-treated with [manganese chloride results in increased abundance of the compound]] results in decreased expression of ABCA5 mRNA (PMID 39836092)
- [[sodium arsenite results in increased abundance of Arsenic] co-treated with [manganese chloride results in increased abundance of the compound]] results in decreased expression of ABCA7 mRNA (PMID 39836092)
- [the compound results in increased activity of ABCB1 protein] which results in increased hydrolysis of Adenosine Triphosphate (PMID 2900677)
- [[sodium arsenite results in increased abundance of Arsenic] co-treated with [manganese chloride results in increased abundance of the compound]] results in increased expression of ABCB6 mRNA (PMID 39836092)
- [manganese chloride results in increased abundance of the compound] which results in increased expression of ABCC8 protein (PMID 32659473)
- [[sodium arsenite results in increased abundance of Arsenic] co-treated with [manganese chloride results in increased abundance of the compound]] results in decreased expression of ABCD4 mRNA (PMID 39836092)
- [[sodium arsenite results in increased abundance of Arsenic] co-treated with [manganese chloride results in increased abundance of the compound]] results in increased expression of ABCE1 mRNA (PMID 39836092)
- [manganese chloride results in increased abundance of the compound] which results in increased expression of ABHD16A mRNA (PMID 39836092)
- [[sodium arsenite results in increased abundance of Arsenic] co-treated with [manganese chloride results in increased abundance of the compound]] results in increased expression of ABHD16A mRNA (PMID 39836092)
- [[sodium arsenite results in increased abundance of Arsenic] co-treated with [manganese chloride results in increased abundance of the compound]] results in decreased expression of ABHD2 mRNA (PMID 39836092)
- [[sodium arsenite results in increased abundance of Arsenic] co-treated with [manganese chloride results in increased abundance of the compound]] results in increased expression of ABHD4 mRNA (PMID 39836092)
- [[sodium arsenite results in increased abundance of Arsenic] co-treated with [manganese chloride results in increased abundance of the compound]] results in increased expression of ABLIM1 mRNA (PMID 39836092)
- [[sodium arsenite results in increased abundance of Arsenic] co-treated with [manganese chloride results in increased abundance of the compound]] results in decreased expression of ACACA mRNA (PMID 39836092)
- [manganese chloride results in increased abundance of the compound] which results in decreased expression of ACAD11 mRNA (PMID 39836092)
- [manganese chloride results in increased abundance of the compound] which results in decreased expression of ACAD8 mRNA (PMID 39836092)
- [[sodium arsenite results in increased abundance of Arsenic] co-treated with [manganese chloride results in increased abundance of the compound]] results in decreased expression of ACAD8 mRNA (PMID 39836092)
- [[sodium arsenite results in increased abundance of Arsenic] co-treated with [manganese chloride results in increased abundance of the compound]] results in decreased expression of ACAD9 mRNA (PMID 39836092)
- [manganese chloride results in increased abundance of the compound] which results in increased expression of ACADM mRNA (PMID 39836092)
- [[sodium arsenite results in increased abundance of Arsenic] co-treated with [manganese chloride results in increased abundance of the compound]] results in decreased expression of ACAP3 mRNA (PMID 39836092)
- [manganese chloride results in increased abundance of the compound] which results in increased expression of ACBD3 mRNA (PMID 39836092)
- [[sodium arsenite results in increased abundance of Arsenic] co-treated with [manganese chloride results in increased abundance of the compound]] results in increased expression of ACBD3 mRNA (PMID 39836092)
- [[sodium arsenite results in increased abundance of Arsenic] co-treated with [manganese chloride results in increased abundance of the compound]] results in decreased expression of ACBD6 mRNA (PMID 39836092)
- [[sodium arsenite results in increased abundance of Arsenic] co-treated with [manganese chloride results in increased abundance of the compound]] results in increased expression of ACER3 mRNA (PMID 39836092)
- ferric ammonium citrate inhibits the reaction [the compound results in decreased activity of ACO2 protein] (PMID 16625280)
- [[sodium arsenite results in increased abundance of Arsenic] co-treated with [manganese chloride results in increased abundance of the compound]] results in decreased expression of ACOT2 mRNA (PMID 39836092)
- [[sodium arsenite results in increased abundance of Arsenic] co-treated with [manganese chloride results in increased abundance of the compound]] results in increased expression of ACOT7 mRNA (PMID 39836092)
- [[sodium arsenite results in increased abundance of Arsenic] co-treated with [manganese chloride results in increased abundance of the compound]] results in increased expression of ACOX3 mRNA (PMID 39836092)
- [[sodium arsenite results in increased abundance of Arsenic] co-treated with [manganese chloride results in increased abundance of the compound]] results in decreased expression of ACSF2 mRNA (PMID 39836092)
- [[sodium arsenite results in increased abundance of Arsenic] co-treated with [manganese chloride results in increased abundance of the compound]] results in increased expression of ACSL4 mRNA (PMID 39836092)
- [[sodium arsenite results in increased abundance of Arsenic] co-treated with [manganese chloride results in increased abundance of the compound]] results in increased expression of ACTR3 mRNA (PMID 39836092)
- [manganese chloride results in increased abundance of the compound] which results in increased expression of ACTR6 mRNA (PMID 39836092)
- [[sodium arsenite results in increased abundance of Arsenic] co-treated with [manganese chloride results in increased abundance of the compound]] results in increased expression of ACTR6 mRNA (PMID 39836092)
- [manganese chloride results in increased abundance of the compound] which results in decreased expression of ACVR1 mRNA (PMID 39836092)
- [[sodium arsenite results in increased abundance of Arsenic] co-treated with [manganese chloride results in increased abundance of the compound]] results in increased expression of ADAMTS1 mRNA (PMID 39836092)
- [[sodium arsenite results in increased abundance of Arsenic] co-treated with [manganese chloride results in increased abundance of the compound]] results in increased expression of ADAMTS12 mRNA (PMID 39836092)
- [[sodium arsenite results in increased abundance of Arsenic] co-treated with [manganese chloride results in increased abundance of the compound]] results in decreased expression of ADAMTS2 mRNA (PMID 39836092)
- [manganese chloride results in increased abundance of the compound] which results in increased expression of ADAMTSL1 mRNA (PMID 39836092)
- [[sodium arsenite results in increased abundance of Arsenic] co-treated with [manganese chloride results in increased abundance of the compound]] results in increased expression of ADAMTSL1 mRNA (PMID 39836092)
- [manganese chloride results in increased abundance of the compound] which results in decreased expression of ADAMTSL5 mRNA (PMID 39836092)
- [[sodium arsenite results in increased abundance of Arsenic] co-treated with [manganese chloride results in increased abundance of the compound]] results in decreased expression of ADAMTSL5 mRNA (PMID 39836092)
- [manganese chloride results in increased abundance of the compound] which results in decreased expression of ADARB1 mRNA (PMID 39836092)
- [[sodium arsenite results in increased abundance of Arsenic] co-treated with [manganese chloride results in increased abundance of the compound]] results in decreased expression of ADARB1 mRNA (PMID 39836092)
- [[sodium arsenite results in increased abundance of Arsenic] co-treated with [manganese chloride results in increased abundance of the compound]] results in increased expression of ADCY3 mRNA (PMID 39836092)
- [[sodium arsenite results in increased abundance of Arsenic] co-treated with [manganese chloride results in increased abundance of the compound]] results in decreased expression of ADD1 mRNA (PMID 39836092)
- [[sodium arsenite results in increased abundance of Arsenic] co-treated with [manganese chloride results in increased abundance of the compound]] results in decreased expression of ADD3 mRNA (PMID 39836092)
- [[sodium arsenite results in increased abundance of Arsenic] co-treated with [manganese chloride results in increased abundance of the compound]] results in decreased expression of ADGRA2 mRNA (PMID 39836092)
- [manganese chloride results in increased abundance of the compound] which results in decreased expression of ADGRB1 mRNA (PMID 39836092)
- [manganese chloride results in increased abundance of the compound] which results in increased expression of ADGRE5 mRNA (PMID 39836092)
- [[sodium arsenite results in increased abundance of Arsenic] co-treated with [manganese chloride results in increased abundance of the compound]] results in increased expression of ADGRE5 mRNA (PMID 39836092)
- [[sodium arsenite results in increased abundance of Arsenic] co-treated with [manganese chloride results in increased abundance of the compound]] results in decreased expression of ADGRG6 mRNA (PMID 39836092)
- [[sodium arsenite results in increased abundance of Arsenic] co-treated with [manganese chloride results in increased abundance of the compound]] results in decreased expression of ADGRL1 mRNA (PMID 39836092)
- [manganese chloride results in increased abundance of the compound] which results in decreased expression of ADGRL2 mRNA (PMID 39836092)
- [manganese chloride results in increased abundance of the compound] which results in decreased expression of ADI1 mRNA (PMID 39836092)
- [manganese chloride results in increased abundance of the compound] which results in increased expression of ADM mRNA (PMID 39836092)
- [[sodium arsenite results in increased abundance of Arsenic] co-treated with [manganese chloride results in increased abundance of the compound]] results in increased expression of ADM mRNA (PMID 39836092)
- [manganese chloride results in increased abundance of the compound] which results in decreased expression of ADNP mRNA (PMID 39836092)
- [[sodium arsenite results in increased abundance of Arsenic] co-treated with [manganese chloride results in increased abundance of the compound]] results in increased expression of ADO mRNA (PMID 39836092)
- [[sodium arsenite results in increased abundance of Arsenic] co-treated with [manganese chloride results in increased abundance of the compound]] results in decreased expression of ADORA1 mRNA (PMID 39836092)
- [manganese chloride results in increased abundance of the compound] which results in increased expression of ADRA2C mRNA (PMID 39836092)
- [[sodium arsenite results in increased abundance of Arsenic] co-treated with [manganese chloride results in increased abundance of the compound]] results in increased expression of ADRA2C mRNA (PMID 39836092)
- [manganese chloride results in increased abundance of the compound] which results in increased expression of ADRM1 mRNA (PMID 39836092)
- [[sodium arsenite results in increased abundance of Arsenic] co-treated with [manganese chloride results in increased abundance of the compound]] results in increased expression of ADRM1 mRNA (PMID 39836092)
- [[sodium arsenite results in increased abundance of Arsenic] co-treated with [manganese chloride results in increased abundance of the compound]] results in increased expression of AEN mRNA (PMID 39836092)
- [manganese chloride results in increased abundance of the compound] which results in decreased expression of AFDN mRNA (PMID 39836092)
- [manganese chloride results in increased abundance of the compound] which results in increased expression of AFG2B mRNA (PMID 39836092)
- [[sodium arsenite results in increased abundance of Arsenic] co-treated with [manganese chloride results in increased abundance of the compound]] results in increased expression of AFMID mRNA (PMID 39836092)
- [[sodium arsenite results in increased abundance of Arsenic] co-treated with [manganese chloride results in increased abundance of the compound]] results in decreased expression of AGA mRNA (PMID 39836092)
- [[sodium arsenite results in increased abundance of Arsenic] co-treated with [manganese chloride results in increased abundance of the compound]] results in decreased expression of AGAP1 mRNA (PMID 39836092)
- [[sodium arsenite results in increased abundance of Arsenic] co-treated with [manganese chloride results in increased abundance of the compound]] results in decreased expression of AGAP3 mRNA (PMID 39836092)
- [[sodium arsenite results in increased abundance of Arsenic] co-treated with [manganese chloride results in increased abundance of the compound]] results in decreased expression of AGRN mRNA (PMID 39836092)
- [[sodium arsenite results in increased abundance of Arsenic] co-treated with [manganese chloride results in increased abundance of the compound]] results in increased expression of AHCYL2 mRNA (PMID 39836092)
- [manganese chloride results in increased abundance of the compound] which results in decreased expression of AHI1 mRNA (PMID 39836092)
- [[sodium arsenite results in increased abundance of Arsenic] co-treated with [manganese chloride results in increased abundance of the compound]] results in decreased expression of AHI1 mRNA (PMID 39836092)
- [[sodium arsenite results in increased abundance of Arsenic] co-treated with [manganese chloride results in increased abundance of the compound]] results in decreased expression of AHNAK mRNA (PMID 39836092)
- [[sodium arsenite results in increased abundance of Arsenic] co-treated with [manganese chloride results in increased abundance of the compound]] results in decreased expression of AHNAK2 mRNA (PMID 39836092)
- [[sodium arsenite results in increased abundance of Arsenic] co-treated with [manganese chloride results in increased abundance of the compound]] results in increased expression of AHSA1 mRNA (PMID 39836092)
- [[sodium arsenite results in increased abundance of Arsenic] co-treated with [manganese chloride results in increased abundance of the compound]] results in increased expression of AIFM2 mRNA (PMID 39836092)
- [[sodium arsenite results in increased abundance of Arsenic] co-treated with [manganese chloride results in increased abundance of the compound]] results in increased expression of AIMP1 mRNA (PMID 39836092)
- [[sodium arsenite results in increased abundance of Arsenic] co-treated with [manganese chloride results in increased abundance of the compound]] results in decreased expression of AJUBA mRNA (PMID 39836092)
- [[sodium arsenite results in increased abundance of Arsenic] co-treated with [manganese chloride results in increased abundance of the compound]] results in decreased expression of AKAP5 mRNA (PMID 39836092)
- [[sodium arsenite results in increased abundance of Arsenic] co-treated with [manganese chloride results in increased abundance of the compound]] results in increased expression of AKAP8L mRNA (PMID 39836092)
- [[sodium arsenite results in increased abundance of Arsenic] co-treated with [manganese chloride results in increased abundance of the compound]] results in increased expression of AKIRIN2 mRNA (PMID 39836092)
- [manganese chloride results in increased abundance of the compound] which results in decreased expression of AKR1A1 mRNA (PMID 39836092)
- [[sodium arsenite results in increased abundance of Arsenic] co-treated with [manganese chloride results in increased abundance of the compound]] results in decreased expression of AKR1A1 mRNA (PMID 39836092)
- [[sodium arsenite results in increased abundance of Arsenic] co-treated with [manganese chloride results in increased abundance of the compound]] results in increased expression of AKR1B1 mRNA (PMID 39836092)
- NTF3 protein inhibits the reaction [[manganese chloride results in increased abundance of the compound] which results in decreased phosphorylation of AKT1 protein] (PMID 31676349)
- [[sodium arsenite results in increased abundance of Arsenic] co-treated with [manganese chloride results in increased abundance of the compound]] results in decreased expression of AKT1 mRNA (PMID 39836092)
- [[sodium arsenite results in increased abundance of Arsenic] co-treated with [manganese chloride results in increased abundance of the compound]] results in decreased expression of AKT3 mRNA (PMID 39836092)
- [manganese chloride results in increased abundance of the compound] which results in increased expression of AKTIP mRNA (PMID 39836092)
- [[sodium arsenite results in increased abundance of Arsenic] co-treated with [manganese chloride results in increased abundance of the compound]] results in increased expression of AKTIP mRNA (PMID 39836092)
- [[sodium arsenite results in increased abundance of Arsenic] co-treated with [manganese chloride results in increased abundance of the compound]] results in increased expression of ALAS1 mRNA (PMID 39836092)
- [[sodium arsenite results in increased abundance of Arsenic] co-treated with [manganese chloride results in increased abundance of the compound]] results in decreased expression of ALDH1A3 mRNA (PMID 39836092)
- [manganese chloride results in increased abundance of the compound] which results in increased expression of ALDH1B1 mRNA (PMID 39836092)
- [[sodium arsenite results in increased abundance of Arsenic] co-treated with [manganese chloride results in increased abundance of the compound]] results in decreased expression of ALDH3B1 mRNA (PMID 39836092)
- [[sodium arsenite results in increased abundance of Arsenic] co-treated with [manganese chloride results in increased abundance of the compound]] results in decreased expression of ALDH5A1 mRNA (PMID 39836092)
- [[sodium arsenite results in increased abundance of Arsenic] co-treated with [manganese chloride results in increased abundance of the compound]] results in decreased expression of ALDH7A1 mRNA (PMID 39836092)
- [[sodium arsenite results in increased abundance of Arsenic] co-treated with [manganese chloride results in increased abundance of the compound]] results in increased expression of ALG10B mRNA (PMID 39836092)
- [manganese chloride results in increased abundance of the compound] which results in increased expression of ALG14 mRNA (PMID 39836092)
- [[sodium arsenite results in increased abundance of Arsenic] co-treated with [manganese chloride results in increased abundance of the compound]] results in increased expression of ALG1L2 mRNA (PMID 39836092)
- [[sodium arsenite results in increased abundance of Arsenic] co-treated with [manganese chloride results in increased abundance of the compound]] results in increased expression of ALG2 mRNA (PMID 39836092)
- [manganese chloride results in increased abundance of the compound] which results in increased expression of ALG3 mRNA (PMID 39836092)
- [[sodium arsenite results in increased abundance of Arsenic] co-treated with [manganese chloride results in increased abundance of the compound]] results in increased expression of ALG3 mRNA (PMID 39836092)
- [manganese chloride results in increased abundance of the compound] which results in decreased expression of ALMS1 mRNA (PMID 39836092)
- [[sodium arsenite results in increased abundance of Arsenic] co-treated with [manganese chloride results in increased abundance of the compound]] results in decreased expression of ALMS1 mRNA (PMID 39836092)
- [manganese chloride results in increased abundance of the compound] which results in decreased expression of ALPG mRNA (PMID 39836092)
- [[sodium arsenite results in increased abundance of Arsenic] co-treated with [manganese chloride results in increased abundance of the compound]] results in decreased expression of ALPG mRNA (PMID 39836092)
- [manganese chloride results in increased abundance of the compound] which results in increased expression of ALS2 mRNA (PMID 39836092)
- [[sodium arsenite results in increased abundance of Arsenic] co-treated with [manganese chloride results in increased abundance of the compound]] results in decreased expression of AMACR mRNA (PMID 39836092)
- [[sodium arsenite results in increased abundance of Arsenic] co-treated with [manganese chloride results in increased abundance of the compound]] results in increased expression of AMIGO2 mRNA (PMID 39836092)
- [[sodium arsenite results in increased abundance of Arsenic] co-treated with [manganese chloride results in increased abundance of the compound]] results in increased expression of AMMECR1L mRNA (PMID 39836092)
- [manganese chloride results in increased abundance of the compound] which results in decreased expression of AMOTL1 mRNA (PMID 39836092)
- [[sodium arsenite results in increased abundance of Arsenic] co-treated with [manganese chloride results in increased abundance of the compound]] results in decreased expression of AMOTL1 mRNA (PMID 39836092)
- [[sodium arsenite results in increased abundance of Arsenic] co-treated with [manganese chloride results in increased abundance of the compound]] results in decreased expression of ANAPC1 mRNA (PMID 39836092)
- [manganese chloride results in increased abundance of the compound] which results in increased expression of ANAPC10 mRNA (PMID 39836092)
- [manganese chloride results in increased abundance of the compound] which results in increased expression of ANAPC11 mRNA (PMID 39836092)
- [[sodium arsenite results in increased abundance of Arsenic] co-treated with [manganese chloride results in increased abundance of the compound]] results in increased expression of ANAPC11 mRNA (PMID 39836092)
- [[sodium arsenite results in increased abundance of Arsenic] co-treated with [manganese chloride results in increased abundance of the compound]] results in decreased expression of ANK1 mRNA (PMID 39836092)
- [manganese chloride results in increased abundance of the compound] which results in decreased expression of ANKDD1A mRNA (PMID 39836092)
- [manganese chloride results in increased abundance of the compound] which results in decreased expression of ANKIB1 mRNA (PMID 39836092)
- [[sodium arsenite results in increased abundance of Arsenic] co-treated with [manganese chloride results in increased abundance of the compound]] results in increased expression of ANKLE2 mRNA (PMID 39836092)
- [[sodium arsenite results in increased abundance of Arsenic] co-treated with [manganese chloride results in increased abundance of the compound]] results in decreased expression of ANKMY2 mRNA (PMID 39836092)
- [[sodium arsenite results in increased abundance of Arsenic] co-treated with [manganese chloride results in increased abundance of the compound]] results in increased expression of ANKRD1 mRNA (PMID 39836092)
- [[sodium arsenite results in increased abundance of Arsenic] co-treated with [manganese chloride results in increased abundance of the compound]] results in decreased expression of ANKRD10 mRNA (PMID 39836092)
- [manganese chloride results in increased abundance of the compound] which results in increased expression of ANKRD13A mRNA (PMID 39836092)
- [[sodium arsenite results in increased abundance of Arsenic] co-treated with [manganese chloride results in increased abundance of the compound]] results in increased expression of ANKRD13A mRNA (PMID 39836092)
- [[sodium arsenite results in increased abundance of Arsenic] co-treated with [manganese chloride results in increased abundance of the compound]] results in decreased expression of ANKRD13B mRNA (PMID 39836092)
- [[sodium arsenite results in increased abundance of Arsenic] co-treated with [manganese chloride results in increased abundance of the compound]] results in increased expression of ANKRD16 mRNA (PMID 39836092)
- [manganese chloride results in increased abundance of the compound] which results in decreased expression of ANKRD18B mRNA (PMID 39836092)
- [[sodium arsenite results in increased abundance of Arsenic] co-treated with [manganese chloride results in increased abundance of the compound]] results in decreased expression of ANKRD18B mRNA (PMID 39836092)
- [[sodium arsenite results in increased abundance of Arsenic] co-treated with [manganese chloride results in increased abundance of the compound]] results in increased expression of ANKRD42 mRNA (PMID 39836092)
- [manganese chloride results in increased abundance of the compound] which results in increased expression of ANKRD49 mRNA (PMID 39836092)
- [[sodium arsenite results in increased abundance of Arsenic] co-treated with [manganese chloride results in increased abundance of the compound]] results in increased expression of ANKRD49 mRNA (PMID 39836092)
- [[sodium arsenite results in increased abundance of Arsenic] co-treated with [manganese chloride results in increased abundance of the compound]] results in increased expression of ANKRD6 mRNA (PMID 39836092)
- [manganese chloride results in increased abundance of the compound] which results in increased expression of ANKS6 mRNA (PMID 39836092)
- [[sodium arsenite results in increased abundance of Arsenic] co-treated with [manganese chloride results in increased abundance of the compound]] results in decreased expression of ANPEP mRNA (PMID 39836092)
- [[sodium arsenite results in increased abundance of Arsenic] co-treated with [manganese chloride results in increased abundance of the compound]] results in increased expression of ANTXR2 mRNA (PMID 39836092)

Compound: Manganese (MeSH D008345)
